Pathway: L-cysteine biosynthesis
Organism: Staphylococcus aureus (strain MRSA252)

Class: Amino-acid biosynthesis

Sub-pathway: L-cysteine from L-serine
Step 1 of 2: Serine acetyltransferase, gene cysE (SAR0532), UniProt Q6GJE0, EC 2.3.1.30
  L-serine + acetyl-CoA = O-acetyl-L-serine + CoA [RHEA:24560]
  Location: Cytoplasm
Step 2 of 2: Cysteine synthase, gene cysK (SAR0514), UniProt Q6GJF8, EC 2.5.1.47
  O-acetyl-L-serine + hydrogen sulfide = L-cysteine + acetate [RHEA:14829]
  Cofactors: pyridoxal 5'-phosphate
